MNXR172464: reaction in the MetaNetX namespace

Reaction: 3-O-beta-D-Galactopyranosyl-sn-1,2-dioleoylglycerol + UDP = UDP-galactose + Dioleoylglycerol
Not balanced or not checked.
Compounds:
- 3-O-beta-D-Galactopyranosyl-sn-1,2-dioleoylglycerol (MNXM1099926; sabiorkM:30490)
- UDP (MNXM1102128; chebi:58223), C9H11N2O12P2, charge -3, SMILES O=C1C=CN([C@@H]2O[C@H](COP(=O)([O-])OP(=O)([O-])[O-])[C@@H](O)[C@H]2O)C(=O)N1
- UDP-galactose (MNXM1099927; sabiorkM:30491)
- Dioleoylglycerol (MNXM728563; sabiorkM:25156)
EC numbers: 2.4.1

The same reaction in each source database:
- SABIO-RK 14628: Dioleoylglycerol + UDP-galactose = UDP + 3-O-beta-D-Galactopyranosyl-sn-1,2-dioleoylglycerol
